A mathematical model


Species
- S0YPHAB: initial 0
- S0YPeHAB: initial 0
- S0YpPHAB: initial 0
- S0YpPeHAB: initial 0
- iS0YpPHAB: initial 0
- iS0YpPeHAB: initial 0
- S1YPHAB: initial 0.75
- S1YPeHAB: initial 0
- S1YpPHAB: initial 0
- S1YpPeHAB: initial 0
- iS1YpPHAB: initial 0
- iS1YpPeHAB: initial 0
- S2YPHAB: initial 0
- S2YPeHAB: initial 0
- S2YpPHAB: initial 0
- S2YpPeHAB: initial 0
- iS2YpPHAB: initial 0
- iS2YpPeHAB: initial 0
- S3YPHAB: initial 0
- S3YPeHAB: initial 0
- S3YpPHAB: initial 0
- S3YpPeHAB: initial 0
- iS3YpPHAB: initial 0
- iS3YpPeHAB: initial 0
- S0YPHmAB: initial 0
- S0YPeHmAB: initial 0
- S0YpPHmAB: initial 0
- S0YpPeHmAB: initial 0
- iS0YpPHmAB: initial 0
- iS0YpPeHmAB: initial 0
- S1YPHmAB: initial 0
- S1YPeHmAB: initial 0
- S1YpPHmAB: initial 0
- S1YpPeHmAB: initial 0
- iS1YpPHmAB: initial 0
- iS1YpPeHmAB: initial 0
- S2YPHmAB: initial 0
- S2YPeHmAB: initial 0
- S2YpPHmAB: initial 0
- S2YpPeHmAB: initial 0
- iS2YpPHmAB: initial 0
- iS2YpPeHmAB: initial 0
- S3YPHmAB: initial 0
- S3YPeHmAB: initial 0
- S3YpPHmAB: initial 0
- S3YpPeHmAB: initial 0
- iS3YpPHmAB: initial 0
- iS3YpPeHmAB: initial 0
- S0YPHAmB: initial 0
- S0YPeHAmB: initial 0
- S0YpPHAmB: initial 0
- S0YpPeHAmB: initial 0
- iS0YpPHAmB: initial 0
- iS0YpPeHAmB: initial 0
- S1YPHAmB: initial 0
- S1YPeHAmB: initial 0
- S1YpPHAmB: initial 0
- S1YpPeHAmB: initial 0
- iS1YpPHAmB: initial 0
- iS1YpPeHAmB: initial 0
- S2YPHAmB: initial 0
- S2YPeHAmB: initial 0
- S2YpPHAmB: initial 0
- S2YpPeHAmB: initial 0
- iS2YpPHAmB: initial 0
- iS2YpPeHAmB: initial 0
- S3YPHAmB: initial 0
- S3YPeHAmB: initial 0
- S3YpPHAmB: initial 0
- S3YpPeHAmB: initial 0
- iS3YpPHAmB: initial 0
- iS3YpPeHAmB: initial 0
- S0YPHmAmB: initial 0
- S0YPeHmAmB: initial 0
- S0YpPHmAmB: initial 0
- S0YpPeHmAmB: initial 0
- iS0YpPHmAmB: initial 0
- iS0YpPeHmAmB: initial 0
- S1YPHmAmB: initial 0
- S1YPeHmAmB: initial 0
- S1YpPHmAmB: initial 0
- S1YpPeHmAmB: initial 0
- iS1YpPHmAmB: initial 0
- iS1YpPeHmAmB: initial 0
- S2YPHmAmB: initial 0
- S2YPeHmAmB: initial 0
- S2YpPHmAmB: initial 0
- S2YpPeHmAmB: initial 0
- iS2YpPHmAmB: initial 0
- iS2YpPeHmAmB: initial 0
- S3YPHmAmB: initial 0
- S3YPeHmAmB: initial 0
- S3YpPHmAmB: initial 0
- S3YpPeHmAmB: initial 0
- iS3YpPHmAmB: initial 0
- iS3YpPeHmAmB: initial 0
- S0YPHmABm: initial 0
- S0YPeHmABm: initial 0
- S0YpPHmABm: initial 0
- S0YpPeHmABm: initial 0
- iS0YpPHmABm: initial 0
- iS0YpPeHmABm: initial 0
- S1YPHmABm: initial 0
- S1YPeHmABm: initial 0
- S1YpPHmABm: initial 0
- S1YpPeHmABm: initial 0
- iS1YpPHmABm: initial 0
- iS1YpPeHmABm: initial 0
- S2YPHmABm: initial 0
- S2YPeHmABm: initial 0
- S2YpPHmABm: initial 0
- S2YpPeHmABm: initial 0
- iS2YpPHmABm: initial 0
- iS2YpPeHmABm: initial 0
- S3YPHmABm: initial 0
- S3YPeHmABm: initial 0
- S3YpPHmABm: initial 0
- S3YpPeHmABm: initial 0
- iS3YpPHmABm: initial 0
- iS3YpPeHmABm: initial 0
- S0YPHAmBm: initial 0
- S0YPeHAmBm: initial 0
- S0YpPHAmBm: initial 0
- S0YpPeHAmBm: initial 0
- iS0YpPHAmBm: initial 0
- iS0YpPeHAmBm: initial 0
- S1YPHAmBm: initial 0
- S1YPeHAmBm: initial 0
- S1YpPHAmBm: initial 0
- S1YpPeHAmBm: initial 0
- iS1YpPHAmBm: initial 0
- iS1YpPeHAmBm: initial 0
- S2YPHAmBm: initial 0
- S2YPeHAmBm: initial 0
- S2YpPHAmBm: initial 0
- S2YpPeHAmBm: initial 0
- iS2YpPHAmBm: initial 0
- iS2YpPeHAmBm: initial 0
- S3YPHAmBm: initial 0
- S3YPeHAmBm: initial 0
- S3YpPHAmBm: initial 0
- S3YpPeHAmBm: initial 0
- iS3YpPHAmBm: initial 0
- iS3YpPeHAmBm: initial 0
- S0YPHABmm: initial 0
- S0YPeHABmm: initial 0
- S0YpPHABmm: initial 0
- S0YpPeHABmm: initial 0
- iS0YpPHABmm: initial 0
- iS0YpPeHABmm: initial 0
- S1YPHABmm: initial 0
- S1YPeHABmm: initial 0
- S1YpPHABmm: initial 0
- S1YpPeHABmm: initial 0
- iS1YpPHABmm: initial 0
- iS1YpPeHABmm: initial 0
- S2YPHABmm: initial 0
- S2YPeHABmm: initial 0
- S2YpPHABmm: initial 0
- S2YpPeHABmm: initial 0
- iS2YpPHABmm: initial 0
- iS2YpPeHABmm: initial 0
- S3YPHABmm: initial 0
- S3YPeHABmm: initial 0
- S3YpPHABmm: initial 0
- S3YpPeHABmm: initial 0
- iS3YpPHABmm: initial 0
- iS3YpPeHABmm: initial 0
- S0YPHmAmBm: initial 0
- S0YPeHmAmBm: initial 0
- S0YpPHmAmBm: initial 0
- S0YpPeHmAmBm: initial 0
- iS0YpPHmAmBm: initial 0
- iS0YpPeHmAmBm: initial 0
- S1YPHmAmBm: initial 0
- S1YPeHmAmBm: initial 0
- S1YpPHmAmBm: initial 0
- S1YpPeHmAmBm: initial 0
- iS1YpPHmAmBm: initial 0
- iS1YpPeHmAmBm: initial 0
- S2YPHmAmBm: initial 0
- S2YPeHmAmBm: initial 0
- S2YpPHmAmBm: initial 0
- S2YpPeHmAmBm: initial 0
- iS2YpPHmAmBm: initial 0
- iS2YpPeHmAmBm: initial 0
- S3YPHmAmBm: initial 0
- S3YPeHmAmBm: initial 0
- S3YpPHmAmBm: initial 0
- S3YpPeHmAmBm: initial 0
- iS3YpPHmAmBm: initial 0
- iS3YpPeHmAmBm: initial 0
- S0YPHmABmm: initial 0
- S0YPeHmABmm: initial 0
- S0YpPHmABmm: initial 0
- S0YpPeHmABmm: initial 0
- iS0YpPHmABmm: initial 0
- iS0YpPeHmABmm: initial 0
- S1YPHmABmm: initial 0
- S1YPeHmABmm: initial 0
- S1YpPHmABmm: initial 0
- S1YpPeHmABmm: initial 0
- iS1YpPHmABmm: initial 0
- iS1YpPeHmABmm: initial 0
- S2YPHmABmm: initial 0
- S2YPeHmABmm: initial 0
- S2YpPHmABmm: initial 0
- S2YpPeHmABmm: initial 0
- iS2YpPHmABmm: initial 0
- iS2YpPeHmABmm: initial 0
- S3YPHmABmm: initial 0
- S3YPeHmABmm: initial 0
- S3YpPHmABmm: initial 0
- S3YpPeHmABmm: initial 0
- iS3YpPHmABmm: initial 0
- iS3YpPeHmABmm: initial 0
- S0YPHAmBmm: initial 0
- S0YPeHAmBmm: initial 0
- S0YpPHAmBmm: initial 0
- S0YpPeHAmBmm: initial 0
- iS0YpPHAmBmm: initial 0
- iS0YpPeHAmBmm: initial 0
- S1YPHAmBmm: initial 0
- S1YPeHAmBmm: initial 0
- S1YpPHAmBmm: initial 0
- S1YpPeHAmBmm: initial 0
- iS1YpPHAmBmm: initial 0
- iS1YpPeHAmBmm: initial 0
- S2YPHAmBmm: initial 0
- S2YPeHAmBmm: initial 0
- S2YpPHAmBmm: initial 0
- S2YpPeHAmBmm: initial 0
- iS2YpPHAmBmm: initial 0
- iS2YpPeHAmBmm: initial 0
- S3YPHAmBmm: initial 0
- S3YPeHAmBmm: initial 0
- S3YpPHAmBmm: initial 0
- S3YpPeHAmBmm: initial 0
- iS3YpPHAmBmm: initial 0
- iS3YpPeHAmBmm: initial 0
- S0YPHmAmBmm: initial 0
- S0YPeHmAmBmm: initial 0
- S0YpPHmAmBmm: initial 0
- S0YpPeHmAmBmm: initial 0
- iS0YpPHmAmBmm: initial 0
- iS0YpPeHmAmBmm: initial 0
- S1YPHmAmBmm: initial 0
- S1YPeHmAmBmm: initial 0
- S1YpPHmAmBmm: initial 0
- S1YpPeHmAmBmm: initial 0
- iS1YpPHmAmBmm: initial 0
- iS1YpPeHmAmBmm: initial 0
- S2YPHmAmBmm: initial 0
- S2YPeHmAmBmm: initial 0
- S2YpPHmAmBmm: initial 0
- S2YpPeHmAmBmm: initial 0
- iS2YpPHmAmBmm: initial 0
- iS2YpPeHmAmBmm: initial 0
- S3YPHmAmBmm: initial 0
- S3YPeHmAmBmm: initial 0
- S3YpPHmAmBmm: initial 0
- S3YpPeHmAmBmm: initial 0
- iS3YpPHmAmBmm: initial 0
- iS3YpPeHmAmBmm: initial 0
- S0YPHABm: initial 0
- S0YPeHABm: initial 0
- S0YpPHABm: initial 0
- S0YpPeHABm: initial 0
- iS0YpPHABm: initial 0
- iS0YpPeHABm: initial 0
- S1YPHABm: initial 0.25
- S1YPeHABm: initial 0
- S1YpPHABm: initial 0
- S1YpPeHABm: initial 0
- iS1YpPHABm: initial 0
- iS1YpPeHABm: initial 0
- S2YPHABm: initial 0
- S2YPeHABm: initial 0
- S2YpPHABm: initial 0
- S2YpPeHABm: initial 0
- iS2YpPHABm: initial 0
- iS2YpPeHABm: initial 0
- S3YPHABm: initial 0
- S3YPeHABm: initial 0
- S3YpPHABm: initial 0
- S3YpPeHABm: initial 0
- iS3YpPHABm: initial 0
- iS3YpPeHABm: initial 0
- S0YPpHmAB: initial 0
- S0YpPpHmAB: initial 0
- iS0YpPpHmAB: initial 0
- S1YPpHmAB: initial 0
- S1YpPpHmAB: initial 0
- iS1YpPpHmAB: initial 0
- S2YPpHmAB: initial 0
- S2YpPpHmAB: initial 0
- iS2YpPpHmAB: initial 0
- S3YPpHmAB: initial 0
- S3YpPpHmAB: initial 0
- iS3YpPpHmAB: initial 0
- S0YPpHmABm: initial 0
- S0YpPpHmABm: initial 0
- iS0YpPpHmABm: initial 0
- S1YPpHmABm: initial 0
- S1YpPpHmABm: initial 0
- iS1YpPpHmABm: initial 0
- S2YPpHmABm: initial 0
- S2YpPpHmABm: initial 0
- iS2YpPpHmABm: initial 0
- S3YPpHmABm: initial 0
- S3YpPpHmABm: initial 0
- iS3YpPpHmABm: initial 0
- S0YPpHmABmm: initial 0
- S0YpPpHmABmm: initial 0
- iS0YpPpHmABmm: initial 0
- S1YPpHmABmm: initial 0
- S1YpPpHmABmm: initial 0
- iS1YpPpHmABmm: initial 0
- S2YPpHmABmm: initial 0
- S2YpPpHmABmm: initial 0
- iS2YpPpHmABmm: initial 0
- S3YPpHmABmm: initial 0
- S3YpPpHmABmm: initial 0
- iS3YpPpHmABmm: initial 0
- S0YPpHmAmB: initial 0
- S0YpPpHmAmB: initial 0
- iS0YpPpHmAmB: initial 0
- S1YPpHmAmB: initial 0
- S1YpPpHmAmB: initial 0
- iS1YpPpHmAmB: initial 0
- S2YPpHmAmB: initial 0
- S2YpPpHmAmB: initial 0
- iS2YpPpHmAmB: initial 0
- S3YPpHmAmB: initial 0
- S3YpPpHmAmB: initial 0
- iS3YpPpHmAmB: initial 0
- S0YPpHmAmBm: initial 0
- S0YpPpHmAmBm: initial 0
- iS0YpPpHmAmBm: initial 0
- S1YPpHmAmBm: initial 0
- S1YpPpHmAmBm: initial 0
- iS1YpPpHmAmBm: initial 0
- S2YPpHmAmBm: initial 0
- S2YpPpHmAmBm: initial 0
- iS2YpPpHmAmBm: initial 0
- S3YPpHmAmBm: initial 0
- S3YpPpHmAmBm: initial 0
- iS3YpPpHmAmBm: initial 0
- S0YPpHmAmBmm: initial 0
- S0YpPpHmAmBmm: initial 0
- iS0YpPpHmAmBmm: initial 0
- S1YPpHmAmBmm: initial 0
- S1YpPpHmAmBmm: initial 0
- iS1YpPpHmAmBmm: initial 0
- S2YPpHmAmBmm: initial 0
- S2YpPpHmAmBmm: initial 0
- iS2YpPpHmAmBmm: initial 0
- S3YPpHmAmBmm: initial 0
- S3YpPpHmAmBmm: initial 0
- iS3YpPpHmAmBmm: initial 0
- S0YPpHAmB: initial 0
- S0YpPpHAmB: initial 0
- iS0YpPpHAmB: initial 0
- S1YPpHAmB: initial 0
- S1YpPpHAmB: initial 0
- iS1YpPpHAmB: initial 0
- S2YPpHAmB: initial 0
- S2YpPpHAmB: initial 0
- iS2YpPpHAmB: initial 0
- S3YPpHAmB: initial 0
- S3YpPpHAmB: initial 0
- iS3YpPpHAmB: initial 0
- S0YPpHAmBm: initial 0
- S0YpPpHAmBm: initial 0
- iS0YpPpHAmBm: initial 0
- S1YPpHAmBm: initial 0
- S1YpPpHAmBm: initial 0
- iS1YpPpHAmBm: initial 0
- S2YPpHAmBm: initial 0
- S2YpPpHAmBm: initial 0
- iS2YpPpHAmBm: initial 0
- S3YPpHAmBm: initial 0
- S3YpPpHAmBm: initial 0
- iS3YpPpHAmBm: initial 0
- S0YPpHAmBmm: initial 0
- S0YpPpHAmBmm: initial 0
- iS0YpPpHAmBmm: initial 0
- S1YPpHAmBmm: initial 0
- S1YpPpHAmBmm: initial 0
- iS1YpPpHAmBmm: initial 0
- S2YPpHAmBmm: initial 0
- S2YpPpHAmBmm: initial 0
- iS2YpPpHAmBmm: initial 0
- S3YPpHAmBmm: initial 0
- S3YpPpHAmBmm: initial 0
- iS3YpPpHAmBmm: initial 0
- S0YPpHABm: initial 0
- S0YpPpHABm: initial 0
- iS0YpPpHABm: initial 0
- S1YPpHABm: initial 0
- S1YpPpHABm: initial 0
- iS1YpPpHABm: initial 0
- S2YPpHABm: initial 0
- S2YpPpHABm: initial 0
- iS2YpPpHABm: initial 0
- S3YPpHABm: initial 0
- S3YpPpHABm: initial 0
- iS3YpPpHABm: initial 0
- S0YPpHABmm: initial 0
- S0YpPpHABmm: initial 0
- iS0YpPpHABmm: initial 0
- S1YPpHABmm: initial 0
- S1YpPpHABmm: initial 0
- iS1YpPpHABmm: initial 0
- S2YPpHABmm: initial 0
- S2YpPpHABmm: initial 0
- iS2YpPpHABmm: initial 0
- S3YPpHABmm: initial 0
- S3YpPpHABmm: initial 0
- iS3YpPpHABmm: initial 0
- PQ: initial 7
- S0YPpHAB: initial 0
- PQH: initial 0
- S0YpPpHAB: initial 0
- iS0YpPpHAB: initial 0
- S1YPpHAB: initial 0
- S1YpPpHAB: initial 0
- iS1YpPpHAB: initial 0
- S2YPpHAB: initial 0
- S2YpPpHAB: initial 0
- iS2YpPpHAB: initial 0
- S3YPpHAB: initial 0
- S3YpPpHAB: initial 0
- iS3YpPpHAB: initial 0
- YD: initial 0.11
- YDox: initial 0.89

Reactions
1. R1: S0YPHAB <=> S0YPeHAB
   rate = k1_1 * S0YPHAB - k2_1 * S0YPeHAB
   with k1_1 = 1.2e+06, k2_1 = 5e+08
2. R2: S0YpPHAB <=> S0YpPeHAB
   rate = k1_2 * S0YpPHAB - k2_2 * S0YpPeHAB
   with k1_2 = 1.2e+06, k2_2 = 5e+08
3. R3: iS0YpPHAB <=> iS0YpPeHAB
   rate = k1_3 * iS0YpPHAB - k2_3 * iS0YpPeHAB
   with k1_3 = 1.2e+06, k2_3 = 5e+08
4. R4: S1YPHAB <=> S1YPeHAB
   rate = k1_4 * S1YPHAB - k2_4 * S1YPeHAB
   with k1_4 = 1.2e+06, k2_4 = 5e+08
5. R5: S1YpPHAB <=> S1YpPeHAB
   rate = k1_5 * S1YpPHAB - k2_5 * S1YpPeHAB
   with k1_5 = 1.2e+06, k2_5 = 5e+08
6. R6: iS1YpPHAB <=> iS1YpPeHAB
   rate = k1_6 * iS1YpPHAB - k2_6 * iS1YpPeHAB
   with k1_6 = 1.2e+06, k2_6 = 5e+08
7. R7: S2YPHAB <=> S2YPeHAB
   rate = k1_7 * S2YPHAB - k2_7 * S2YPeHAB
   with k1_7 = 1.2e+06, k2_7 = 5e+08
8. R8: S2YpPHAB <=> S2YpPeHAB
   rate = k1_8 * S2YpPHAB - k2_8 * S2YpPeHAB
   with k1_8 = 1.2e+06, k2_8 = 5e+08
9. R9: iS2YpPHAB <=> iS2YpPeHAB
   rate = k1_9 * iS2YpPHAB - k2_9 * iS2YpPeHAB
   with k1_9 = 1.2e+06, k2_9 = 5e+08
10. R10: S3YPHAB <=> S3YPeHAB
   rate = k1_10 * S3YPHAB - k2_10 * S3YPeHAB
   with k1_10 = 1.2e+06, k2_10 = 5e+08
11. R11: S3YpPHAB <=> S3YpPeHAB
   rate = k1_11 * S3YpPHAB - k2_11 * S3YpPeHAB
   with k1_11 = 1.2e+06, k2_11 = 5e+08
12. R12: iS3YpPHAB <=> iS3YpPeHAB
   rate = k1_12 * iS3YpPHAB - k2_12 * iS3YpPeHAB
   with k1_12 = 1.2e+06, k2_12 = 5e+08
13. R13: S0YPHmAB <=> S0YPeHmAB
   rate = k1_13 * S0YPHmAB - k2_13 * S0YPeHmAB
   with k1_13 = 1.2e+06, k2_13 = 5e+08
14. R14: S0YpPHmAB <=> S0YpPeHmAB
   rate = k1_14 * S0YpPHmAB - k2_14 * S0YpPeHmAB
   with k1_14 = 1.2e+06, k2_14 = 5e+08
15. R15: iS0YpPHmAB <=> iS0YpPeHmAB
   rate = k1_15 * iS0YpPHmAB - k2_15 * iS0YpPeHmAB
   with k1_15 = 1.2e+06, k2_15 = 5e+08
16. R16: S1YPHmAB <=> S1YPeHmAB
   rate = k1_16 * S1YPHmAB - k2_16 * S1YPeHmAB
   with k1_16 = 1.2e+06, k2_16 = 5e+08
17. R17: S1YpPHmAB <=> S1YpPeHmAB
   rate = k1_17 * S1YpPHmAB - k2_17 * S1YpPeHmAB
   with k1_17 = 1.2e+06, k2_17 = 5e+08
18. R18: iS1YpPHmAB <=> iS1YpPeHmAB
   rate = k1_18 * iS1YpPHmAB - k2_18 * iS1YpPeHmAB
   with k1_18 = 1.2e+06, k2_18 = 5e+08
19. R19: S2YPHmAB <=> S2YPeHmAB
   rate = k1_19 * S2YPHmAB - k2_19 * S2YPeHmAB
   with k1_19 = 1.2e+06, k2_19 = 5e+08
20. R20: S2YpPHmAB <=> S2YpPeHmAB
   rate = k1_20 * S2YpPHmAB - k2_20 * S2YpPeHmAB
   with k1_20 = 1.2e+06, k2_20 = 5e+08
21. R21: iS2YpPHmAB <=> iS2YpPeHmAB
   rate = k1_21 * iS2YpPHmAB - k2_21 * iS2YpPeHmAB
   with k1_21 = 1.2e+06, k2_21 = 5e+08
22. R22: S3YPHmAB <=> S3YPeHmAB
   rate = k1_22 * S3YPHmAB - k2_22 * S3YPeHmAB
   with k1_22 = 1.2e+06, k2_22 = 5e+08
23. R23: S3YpPHmAB <=> S3YpPeHmAB
   rate = k1_23 * S3YpPHmAB - k2_23 * S3YpPeHmAB
   with k1_23 = 1.2e+06, k2_23 = 5e+08
24. R24: iS3YpPHmAB <=> iS3YpPeHmAB
   rate = k1_24 * iS3YpPHmAB - k2_24 * iS3YpPeHmAB
   with k1_24 = 1.2e+06, k2_24 = 5e+08
25. R25: S0YPHAmB <=> S0YPeHAmB
   rate = k1_25 * S0YPHAmB - k2_25 * S0YPeHAmB
   with k1_25 = 1.2e+06, k2_25 = 5e+08
26. R26: S0YpPHAmB <=> S0YpPeHAmB
   rate = k1_26 * S0YpPHAmB - k2_26 * S0YpPeHAmB
   with k1_26 = 1.2e+06, k2_26 = 5e+08
27. R27: iS0YpPHAmB <=> iS0YpPeHAmB
   rate = k1_27 * iS0YpPHAmB - k2_27 * iS0YpPeHAmB
   with k1_27 = 1.2e+06, k2_27 = 5e+08
28. R28: S1YPHAmB <=> S1YPeHAmB
   rate = k1_28 * S1YPHAmB - k2_28 * S1YPeHAmB
   with k1_28 = 1.2e+06, k2_28 = 5e+08
29. R29: S1YpPHAmB <=> S1YpPeHAmB
   rate = k1_29 * S1YpPHAmB - k2_29 * S1YpPeHAmB
   with k1_29 = 1.2e+06, k2_29 = 5e+08
30. R30: iS1YpPHAmB <=> iS1YpPeHAmB
   rate = k1_30 * iS1YpPHAmB - k2_30 * iS1YpPeHAmB
   with k1_30 = 1.2e+06, k2_30 = 5e+08
31. R31: S2YPHAmB <=> S2YPeHAmB
   rate = k1_31 * S2YPHAmB - k2_31 * S2YPeHAmB
   with k1_31 = 1.2e+06, k2_31 = 5e+08
32. R32: S2YpPHAmB <=> S2YpPeHAmB
   rate = k1_32 * S2YpPHAmB - k2_32 * S2YpPeHAmB
   with k1_32 = 1.2e+06, k2_32 = 5e+08
33. R33: iS2YpPHAmB <=> iS2YpPeHAmB
   rate = k1_33 * iS2YpPHAmB - k2_33 * iS2YpPeHAmB
   with k1_33 = 1.2e+06, k2_33 = 5e+08
34. R34: S3YPHAmB <=> S3YPeHAmB
   rate = k1_34 * S3YPHAmB - k2_34 * S3YPeHAmB
   with k1_34 = 1.2e+06, k2_34 = 5e+08
35. R35: S3YpPHAmB <=> S3YpPeHAmB
   rate = k1_35 * S3YpPHAmB - k2_35 * S3YpPeHAmB
   with k1_35 = 1.2e+06, k2_35 = 5e+08
36. R36: iS3YpPHAmB <=> iS3YpPeHAmB
   rate = k1_36 * iS3YpPHAmB - k2_36 * iS3YpPeHAmB
   with k1_36 = 1.2e+06, k2_36 = 5e+08
37. R37: S0YPHmAmB <=> S0YPeHmAmB
   rate = k1_37 * S0YPHmAmB - k2_37 * S0YPeHmAmB
   with k1_37 = 1.2e+06, k2_37 = 5e+08
38. R38: S0YpPHmAmB <=> S0YpPeHmAmB
   rate = k1_38 * S0YpPHmAmB - k2_38 * S0YpPeHmAmB
   with k1_38 = 1.2e+06, k2_38 = 5e+08
39. R39: iS0YpPHmAmB <=> iS0YpPeHmAmB
   rate = k1_39 * iS0YpPHmAmB - k2_39 * iS0YpPeHmAmB
   with k1_39 = 1.2e+06, k2_39 = 5e+08
40. R40: S1YPHmAmB <=> S1YPeHmAmB
   rate = k1_40 * S1YPHmAmB - k2_40 * S1YPeHmAmB
   with k1_40 = 1.2e+06, k2_40 = 5e+08
41. R41: S1YpPHmAmB <=> S1YpPeHmAmB
   rate = k1_41 * S1YpPHmAmB - k2_41 * S1YpPeHmAmB
   with k1_41 = 1.2e+06, k2_41 = 5e+08
42. R42: iS1YpPHmAmB <=> iS1YpPeHmAmB
   rate = k1_42 * iS1YpPHmAmB - k2_42 * iS1YpPeHmAmB
   with k1_42 = 1.2e+06, k2_42 = 5e+08
43. R43: S2YPHmAmB <=> S2YPeHmAmB
   rate = k1_43 * S2YPHmAmB - k2_43 * S2YPeHmAmB
   with k1_43 = 1.2e+06, k2_43 = 5e+08
44. R44: S2YpPHmAmB <=> S2YpPeHmAmB
   rate = k1_44 * S2YpPHmAmB - k2_44 * S2YpPeHmAmB
   with k1_44 = 1.2e+06, k2_44 = 5e+08
45. R45: iS2YpPHmAmB <=> iS2YpPeHmAmB
   rate = k1_45 * iS2YpPHmAmB - k2_45 * iS2YpPeHmAmB
   with k1_45 = 1.2e+06, k2_45 = 5e+08
46. R46: S3YPHmAmB <=> S3YPeHmAmB
   rate = k1_46 * S3YPHmAmB - k2_46 * S3YPeHmAmB
   with k1_46 = 1.2e+06, k2_46 = 5e+08
47. R47: S3YpPHmAmB <=> S3YpPeHmAmB
   rate = k1_47 * S3YpPHmAmB - k2_47 * S3YpPeHmAmB
   with k1_47 = 1.2e+06, k2_47 = 5e+08
48. R48: iS3YpPHmAmB <=> iS3YpPeHmAmB
   rate = k1_48 * iS3YpPHmAmB - k2_48 * iS3YpPeHmAmB
   with k1_48 = 1.2e+06, k2_48 = 5e+08
49. R49: S0YPHmABm <=> S0YPeHmABm
   rate = k1_49 * S0YPHmABm - k2_49 * S0YPeHmABm
   with k1_49 = 1.2e+06, k2_49 = 5e+08
50. R50: S0YpPHmABm <=> S0YpPeHmABm
   rate = k1_50 * S0YpPHmABm - k2_50 * S0YpPeHmABm
   with k1_50 = 1.2e+06, k2_50 = 5e+08
51. R51: iS0YpPHmABm <=> iS0YpPeHmABm
   rate = k1_51 * iS0YpPHmABm - k2_51 * iS0YpPeHmABm
   with k1_51 = 1.2e+06, k2_51 = 5e+08
52. R52: S1YPHmABm <=> S1YPeHmABm
   rate = k1_52 * S1YPHmABm - k2_52 * S1YPeHmABm
   with k1_52 = 1.2e+06, k2_52 = 5e+08
53. R53: S1YpPHmABm <=> S1YpPeHmABm
   rate = k1_53 * S1YpPHmABm - k2_53 * S1YpPeHmABm
   with k1_53 = 1.2e+06, k2_53 = 5e+08
54. R54: iS1YpPHmABm <=> iS1YpPeHmABm
   rate = k1_54 * iS1YpPHmABm - k2_54 * iS1YpPeHmABm
   with k1_54 = 1.2e+06, k2_54 = 5e+08
55. R55: S2YPHmABm <=> S2YPeHmABm
   rate = k1_55 * S2YPHmABm - k2_55 * S2YPeHmABm
   with k1_55 = 1.2e+06, k2_55 = 5e+08
56. R56: S2YpPHmABm <=> S2YpPeHmABm
   rate = k1_56 * S2YpPHmABm - k2_56 * S2YpPeHmABm
   with k1_56 = 1.2e+06, k2_56 = 5e+08
57. R57: iS2YpPHmABm <=> iS2YpPeHmABm
   rate = k1_57 * iS2YpPHmABm - k2_57 * iS2YpPeHmABm
   with k1_57 = 1.2e+06, k2_57 = 5e+08
58. R58: S3YPHmABm <=> S3YPeHmABm
   rate = k1_58 * S3YPHmABm - k2_58 * S3YPeHmABm
   with k1_58 = 1.2e+06, k2_58 = 5e+08
59. R59: S3YpPHmABm <=> S3YpPeHmABm
   rate = k1_59 * S3YpPHmABm - k2_59 * S3YpPeHmABm
   with k1_59 = 1.2e+06, k2_59 = 5e+08
60. R60: iS3YpPHmABm <=> iS3YpPeHmABm
   rate = k1_60 * iS3YpPHmABm - k2_60 * iS3YpPeHmABm
   with k1_60 = 1.2e+06, k2_60 = 5e+08
61. R61: S0YPHAmBm <=> S0YPeHAmBm
   rate = k1_61 * S0YPHAmBm - k2_61 * S0YPeHAmBm
   with k1_61 = 1.2e+06, k2_61 = 5e+08
62. R62: S0YpPHAmBm <=> S0YpPeHAmBm
   rate = k1_62 * S0YpPHAmBm - k2_62 * S0YpPeHAmBm
   with k1_62 = 1.2e+06, k2_62 = 5e+08
63. R63: iS0YpPHAmBm <=> iS0YpPeHAmBm
   rate = k1_63 * iS0YpPHAmBm - k2_63 * iS0YpPeHAmBm
   with k1_63 = 1.2e+06, k2_63 = 5e+08
64. R64: S1YPHAmBm <=> S1YPeHAmBm
   rate = k1_64 * S1YPHAmBm - k2_64 * S1YPeHAmBm
   with k1_64 = 1.2e+06, k2_64 = 5e+08
65. R65: S1YpPHAmBm <=> S1YpPeHAmBm
   rate = k1_65 * S1YpPHAmBm - k2_65 * S1YpPeHAmBm
   with k1_65 = 1.2e+06, k2_65 = 5e+08
66. R66: iS1YpPHAmBm <=> iS1YpPeHAmBm
   rate = k1_66 * iS1YpPHAmBm - k2_66 * iS1YpPeHAmBm
   with k1_66 = 1.2e+06, k2_66 = 5e+08
67. R67: S2YPHAmBm <=> S2YPeHAmBm
   rate = k1_67 * S2YPHAmBm - k2_67 * S2YPeHAmBm
   with k1_67 = 1.2e+06, k2_67 = 5e+08
68. R68: S2YpPHAmBm <=> S2YpPeHAmBm
   rate = k1_68 * S2YpPHAmBm - k2_68 * S2YpPeHAmBm
   with k1_68 = 1.2e+06, k2_68 = 5e+08
69. R69: iS2YpPHAmBm <=> iS2YpPeHAmBm
   rate = k1_69 * iS2YpPHAmBm - k2_69 * iS2YpPeHAmBm
   with k1_69 = 1.2e+06, k2_69 = 5e+08
70. R70: S3YPHAmBm <=> S3YPeHAmBm
   rate = k1_70 * S3YPHAmBm - k2_70 * S3YPeHAmBm
   with k1_70 = 1.2e+06, k2_70 = 5e+08
71. R71: S3YpPHAmBm <=> S3YpPeHAmBm
   rate = k1_71 * S3YpPHAmBm - k2_71 * S3YpPeHAmBm
   with k1_71 = 1.2e+06, k2_71 = 5e+08
72. R72: iS3YpPHAmBm <=> iS3YpPeHAmBm
   rate = k1_72 * iS3YpPHAmBm - k2_72 * iS3YpPeHAmBm
   with k1_72 = 1.2e+06, k2_72 = 5e+08
73. R73: S0YPHABmm <=> S0YPeHABmm
   rate = k1_73 * S0YPHABmm - k2_73 * S0YPeHABmm
   with k1_73 = 1.2e+06, k2_73 = 5e+08
74. R74: S0YpPHABmm <=> S0YpPeHABmm
   rate = k1_74 * S0YpPHABmm - k2_74 * S0YpPeHABmm
   with k1_74 = 1.2e+06, k2_74 = 5e+08
75. R75: iS0YpPHABmm <=> iS0YpPeHABmm
   rate = k1_75 * iS0YpPHABmm - k2_75 * iS0YpPeHABmm
   with k1_75 = 1.2e+06, k2_75 = 5e+08
76. R76: S1YPHABmm <=> S1YPeHABmm
   rate = k1_76 * S1YPHABmm - k2_76 * S1YPeHABmm
   with k1_76 = 1.2e+06, k2_76 = 5e+08
77. R77: S1YpPHABmm <=> S1YpPeHABmm
   rate = k1_77 * S1YpPHABmm - k2_77 * S1YpPeHABmm
   with k1_77 = 1.2e+06, k2_77 = 5e+08
78. R78: iS1YpPHABmm <=> iS1YpPeHABmm
   rate = k1_78 * iS1YpPHABmm - k2_78 * iS1YpPeHABmm
   with k1_78 = 1.2e+06, k2_78 = 5e+08
79. R79: S2YPHABmm <=> S2YPeHABmm
   rate = k1_79 * S2YPHABmm - k2_79 * S2YPeHABmm
   with k1_79 = 1.2e+06, k2_79 = 5e+08
80. R80: S2YpPHABmm <=> S2YpPeHABmm
   rate = k1_80 * S2YpPHABmm - k2_80 * S2YpPeHABmm
   with k1_80 = 1.2e+06, k2_80 = 5e+08
81. R81: iS2YpPHABmm <=> iS2YpPeHABmm
   rate = k1_81 * iS2YpPHABmm - k2_81 * iS2YpPeHABmm
   with k1_81 = 1.2e+06, k2_81 = 5e+08
82. R82: S3YPHABmm <=> S3YPeHABmm
   rate = k1_82 * S3YPHABmm - k2_82 * S3YPeHABmm
   with k1_82 = 1.2e+06, k2_82 = 5e+08
83. R83: S3YpPHABmm <=> S3YpPeHABmm
   rate = k1_83 * S3YpPHABmm - k2_83 * S3YpPeHABmm
   with k1_83 = 1.2e+06, k2_83 = 5e+08
84. R84: iS3YpPHABmm <=> iS3YpPeHABmm
   rate = k1_84 * iS3YpPHABmm - k2_84 * iS3YpPeHABmm
   with k1_84 = 1.2e+06, k2_84 = 5e+08
85. R85: S0YPHmAmBm <=> S0YPeHmAmBm
   rate = k1_85 * S0YPHmAmBm - k2_85 * S0YPeHmAmBm
   with k1_85 = 1.2e+06, k2_85 = 5e+08
86. R86: S0YpPHmAmBm <=> S0YpPeHmAmBm
   rate = k1_86 * S0YpPHmAmBm - k2_86 * S0YpPeHmAmBm
   with k1_86 = 1.2e+06, k2_86 = 5e+08
87. R87: iS0YpPHmAmBm <=> iS0YpPeHmAmBm
   rate = k1_87 * iS0YpPHmAmBm - k2_87 * iS0YpPeHmAmBm
   with k1_87 = 1.2e+06, k2_87 = 5e+08
88. R88: S1YPHmAmBm <=> S1YPeHmAmBm
   rate = k1_88 * S1YPHmAmBm - k2_88 * S1YPeHmAmBm
   with k1_88 = 1.2e+06, k2_88 = 5e+08
89. R89: S1YpPHmAmBm <=> S1YpPeHmAmBm
   rate = k1_89 * S1YpPHmAmBm - k2_89 * S1YpPeHmAmBm
   with k1_89 = 1.2e+06, k2_89 = 5e+08
90. R90: iS1YpPHmAmBm <=> iS1YpPeHmAmBm
   rate = k1_90 * iS1YpPHmAmBm - k2_90 * iS1YpPeHmAmBm
   with k1_90 = 1.2e+06, k2_90 = 5e+08
91. R91: S2YPHmAmBm <=> S2YPeHmAmBm
   rate = k1_91 * S2YPHmAmBm - k2_91 * S2YPeHmAmBm
   with k1_91 = 1.2e+06, k2_91 = 5e+08
92. R92: S2YpPHmAmBm <=> S2YpPeHmAmBm
   rate = k1_92 * S2YpPHmAmBm - k2_92 * S2YpPeHmAmBm
   with k1_92 = 1.2e+06, k2_92 = 5e+08
93. R93: iS2YpPHmAmBm <=> iS2YpPeHmAmBm
   rate = k1_93 * iS2YpPHmAmBm - k2_93 * iS2YpPeHmAmBm
   with k1_93 = 1.2e+06, k2_93 = 5e+08
94. R94: S3YPHmAmBm <=> S3YPeHmAmBm
   rate = k1_94 * S3YPHmAmBm - k2_94 * S3YPeHmAmBm
   with k1_94 = 1.2e+06, k2_94 = 5e+08
95. R95: S3YpPHmAmBm <=> S3YpPeHmAmBm
   rate = k1_95 * S3YpPHmAmBm - k2_95 * S3YpPeHmAmBm
   with k1_95 = 1.2e+06, k2_95 = 5e+08
96. R96: iS3YpPHmAmBm <=> iS3YpPeHmAmBm
   rate = k1_96 * iS3YpPHmAmBm - k2_96 * iS3YpPeHmAmBm
   with k1_96 = 1.2e+06, k2_96 = 5e+08
97. R97: S0YPHmABmm <=> S0YPeHmABmm
   rate = k1_97 * S0YPHmABmm - k2_97 * S0YPeHmABmm
   with k1_97 = 1.2e+06, k2_97 = 5e+08
98. R98: S0YpPHmABmm <=> S0YpPeHmABmm
   rate = k1_98 * S0YpPHmABmm - k2_98 * S0YpPeHmABmm
   with k1_98 = 1.2e+06, k2_98 = 5e+08
99. R99: iS0YpPHmABmm <=> iS0YpPeHmABmm
   rate = k1_99 * iS0YpPHmABmm - k2_99 * iS0YpPeHmABmm
   with k1_99 = 1.2e+06, k2_99 = 5e+08
100. R100: S1YPHmABmm <=> S1YPeHmABmm
   rate = k1_100 * S1YPHmABmm - k2_100 * S1YPeHmABmm
   with k1_100 = 1.2e+06, k2_100 = 5e+08
101. R101: S1YpPHmABmm <=> S1YpPeHmABmm
   rate = k1_101 * S1YpPHmABmm - k2_101 * S1YpPeHmABmm
   with k1_101 = 1.2e+06, k2_101 = 5e+08
102. R102: iS1YpPHmABmm <=> iS1YpPeHmABmm
   rate = k1_102 * iS1YpPHmABmm - k2_102 * iS1YpPeHmABmm
   with k1_102 = 1.2e+06, k2_102 = 5e+08
103. R103: S2YPHmABmm <=> S2YPeHmABmm
   rate = k1_103 * S2YPHmABmm - k2_103 * S2YPeHmABmm
   with k1_103 = 1.2e+06, k2_103 = 5e+08
104. R104: S2YpPHmABmm <=> S2YpPeHmABmm
   rate = k1_104 * S2YpPHmABmm - k2_104 * S2YpPeHmABmm
   with k1_104 = 1.2e+06, k2_104 = 5e+08
105. R105: iS2YpPHmABmm <=> iS2YpPeHmABmm
   rate = k1_105 * iS2YpPHmABmm - k2_105 * iS2YpPeHmABmm
   with k1_105 = 1.2e+06, k2_105 = 5e+08
106. R106: S3YPHmABmm <=> S3YPeHmABmm
   rate = k1_106 * S3YPHmABmm - k2_106 * S3YPeHmABmm
   with k1_106 = 1.2e+06, k2_106 = 5e+08
107. R107: S3YpPHmABmm <=> S3YpPeHmABmm
   rate = k1_107 * S3YpPHmABmm - k2_107 * S3YpPeHmABmm
   with k1_107 = 1.2e+06, k2_107 = 5e+08
108. R108: iS3YpPHmABmm <=> iS3YpPeHmABmm
   rate = k1_108 * iS3YpPHmABmm - k2_108 * iS3YpPeHmABmm
   with k1_108 = 1.2e+06, k2_108 = 5e+08
109. R109: S0YPHAmBmm <=> S0YPeHAmBmm
   rate = k1_109 * S0YPHAmBmm - k2_109 * S0YPeHAmBmm
   with k1_109 = 1.2e+06, k2_109 = 5e+08

This is Jablonsky2008_kinetic_model_of_monomeric_PSII (BioModels MODEL3631586579).

Publication: PMID 18845578

This is a kinetic model of the monomeric photosystem II (PSII).
The model is partially based on the earlier model used for simulation of the flash-induced period-four damped oscillation of oxygen evolution and chlorophyll fluorescence (Jablonsky J and Lazar D (2008) Biophys J, 94: 2725-2736 pubmedID: 18178650 ). For short description of reactions and initial concentrations, see the notes in the model file. For explanation of the value of the rate constants, see: Lazar D (2003) J. theor. Biol. 220:469-503 pubmedID: 12623282 ; Jablonsky J and Lazar D, 2008 Biophys J, 94: 2725-2736 pubmedID: 18178650 and Jablonsky, Susila and Lazar, 2008, DOI: 10.1093/bioinformatics/btn530 pubmedID: 18845578 ).
The oxygen signal in the model is defined as a maximum of the sum of concentrations of the model forms in the iS3Yp-state (handled in MATLAB). This version of model cannot be used for simulation of the chlorophyll fluorescence because for simplicity the reactions behind the loss of excited state are not considered.
The meaning of the particular letters in the model is as follows: P – P680 (special chlorophyll pair), H – pheophytin, A – QA (the first quinone electron acceptor), B – QB (the second quinone electron acceptor), PQ – oxidized plastoquinone molecules in the PQ pool, PQH – reduced and protonated PQ molecules in the PQ pool, Y/Yp – reduced/oxidized state of tyrosine 161-D1, YD/YDox – reduced/oxidized state of tyrosine 160-D2, Sn (n = 0, 1, 2, 3) – the S-states of oxygen evolving complex (OEC), iSn (n = 0, 1, 2, 3) – the intermediate S-states of OEC.
All reactions describing electron transport through PSII entered into the model are assumed to be first order reactions with respect to one reactant and are defined as mass action reactions. This approach enables to consider D1-Y161 (YZ) and oxygen evolving complex (OEC) as the integral parts of the PSII, in contrary of the multi-units PSII model (Jablonsky and Lazar, 2008, Biophys J, 94: 2725-2736 pubmedID: 18178650 ) or model of dimeric PSII (Jablonsky, Susila and Lazar, 2008, DOI: 10.1093/bioinformatics/btn530).
initial conditions:
S1=100%,
YDox=89%
PHABm = 0.25
PHAB = 0.75
list of reactions:
R1-R144 ... excitation
R145- R180... charge separation_open
R181- R216... charge separation_closed
R217-R324 ... charge stabilisation
R325-R360 ... recombination PpHm (P680+pheophytin-)
R361-R396... recombination PpAm (P680+QA-)
R397-R399 ... recombination S2Am (S2-state of OEC and QA-)
R400-R471 ... electron transfer from QA to QB
R472-R543 ... electron transfer from QA to QB-
R544-R687 ... exchange of double reduced QB by free plastoquinone molecule from the PQ pool
R688 ... Ox/red PQ and PQH
R689-R700 ... reduction of Pp by Yz in S0
R701-R712 ... reduction of Pp by Yz in S1
R713-R724 ... reduction of Pp by Yz in S2
R725-R736 ... reduction of Pp by Yz in S3
R737-R784 ... formation of the intermediated S-states iS0,1,2, 3
R785-R832 ... electron donation from OEC to YZox during the S0->S1, S1->S2, S2->S3, S3->S0 transitions (Kok cycle)
R833-R850 ... YD oxidation by S3/S2 state of OEC; YDox reduction by S0 state of OEC (part 1 of 5)